L-Iditol (cpd01066) in ModelSEED biochemistry

formula C6H14O6, charge 0, mass 182.0; SMILES OC[C@H](O)[C@@H](O)[C@H](O)[C@@H](O)CO; InChIKey FBPFZTCFMRRESA-UNTFVMJOSA-N

Synonyms: (2S,3R,4R,5S)-hexane-1,2,3,4,5,6-hexol; L-Idit

KEGG C01507; MetaCyc CPD-369; ChEBI 18202

Formed in:
- L-Iditol [outside] <=> L-Iditol [inside] (rxn28580)
- H+ [outside] + L-Iditol [outside] <=> H+ [inside] + L-Iditol [inside] (rxn29582)
- H2O [inside] + ATP [inside] + L-Iditol [outside] => ADP [inside] + Phosphate [inside] + H+ [inside] + L-Iditol [inside] (rxn29751)
Consumed in:
- NAD + L-Iditol <=> NADH + H+ + L-Sorbose (rxn04943, EC 1.1.1.14)
- NAD + L-Iditol <=> NADH + H+ + keto-L-sorbose (rxn45429)